Target: ADCYAP1
Organism: Homo sapiens
Identifier: P18509
Protein name: Pituitary adenylate cyclase-activating polypeptide

Regulation collected from pathway and interaction resources:
ADCYAP1R1 (Pituitary adenylate cyclase-activating polypeptide type I receptor) activates ADCYAP1 [CellCall, DIP, HINT, HPMR, HPRD, Wang; PMID 17470806, 32004469, 32047270, 32157248, 36385145, 10100920, 10583729, 8253796]
CREB1 (Cyclic AMP-responsive element-binding protein 1) induces transcription of ADCYAP1 [ExTRI, NTNU.Curated; PMID 16006741, 24018543]
ESR1 (Estrogen receptor) induces transcription of ADCYAP1 [HTRI, HTRIdb, DoRothEA confidence D; PMID 20034404]
GATA2 (Endothelial transcription factor GATA-2) induces transcription of ADCYAP1 [ExTRI, NTNU.Curated, PAZAR, DoRothEA confidence D; PMID 24018543]
GATA4 (Transcription factor GATA-4) induces transcription of ADCYAP1 [ExTRI, NTNU.Curated; PMID 24018543]
Small molecules without a cited paper, each acts on ADCYAP1: 2733335 [CancerDrugsDB]

Intercellular roles and location: extracellular, intracellular, ligand, secreted